Candidate Homo sapiens genes, from OCR of the figure and alias matching: S100A8, CXCL1, CXCL6, CXCL2, CXCL12, CXCL8, CXCL5, CX3CL1, CCL5, CCL2, CCL4, CCL1, CCL3, JAK1, JAK2, STAT1, STAT2, STAT6, STAT3, STAT4, LAP, EBP, HIF1A, CCR2, CCR5, CXCR2, IRF7, IRF4, IRF1, IRF8

Caption: Ontogeny and expansion mechanisms of MDSCs in the tumor microenvironment. (Left panel) Under chronic pathological conditions, expansion of MDSCs occurs through three parallel and simultaneous mechanisms: proliferation (blue), recruitment (green), and activation (orange). Several factors stimulate myelopoiesis in the bone marrow to enable transition of MDSCs from hematopoietic stem cells, including granulocyte–macrophage colony-stimulating factor (GM-CSF), macrophage colony-stimulating factor (M-CSF), granulocyte colony-stimulating factor (G-CSF), stem cell factor (SCF), Interleukin-6 (IL-6), Interleukin-10 (IL-10), Interleukin-1β (IL-1β), vascular endothelial growth factor (VEGF), Hypoxia Inducible Factor 1a (HIF1a), and S100 calcium binding protein 8/9 (S100A8/9). Tumor-derived factors trigger the activation and expansion of MDSCs by activating several transcriptional factors and regulators, including JAK-STAT, NF-κB, PGE2 and IFN-γ. The recruitment of MDSCs to the TME is primarily governed by chemokines like CXCL1/2/5/6/8/12, CX3CL1, CCL1/2/3/4/5. (Right panel) MDSC Ontogeny pathway showing differentiation from hematopoietic stem cells through sustained myelopoiesis to common myeloid progenitors and granulocyte-macrophage progenitors, followed by recruitment to peripheral tissues and activation in the tumor microenvironment to form distinct MDSC subsets: PMN-MDSCs, e-MDSCs, and M-MDSCs. TNF-α, (Tumor Necrosis Factor-alpha) JAK1/2, Janus Kinase 1/2; STAT, Signal Transducer and Activator of Transcription; LAP, Leukocyte Alkaline Phosphatase; C/EBPβ, CCAAT/enhancer-binding protein-β; NF-κB, Nuclear Factor-kappa B; PGE2, Prostaglandin E2; IFN-γ, Interferon-gamma, Interferon-g; IRF, Interferon Regulatory Factor; CXCL, C-X-C Motif Chemokine Ligand; CCL, C-C motif chemokine ligand. Created in BioRender. https://BioRender.com/16fqdm5
Paper: Targeting MDSCs in cancer: emerging immunotherapeutic and metabolic strategies. Shubhankar Dash, et al. Front Immunol. 2026 Feb 27;17(NA). PMC12982108, F1
Pathway figure: Ontogeny and expansion mechanisms of MDSCs in the tumor microenvironment
